Reduction, Vitellogenin accumulation into oocytes and oocyte growth/development
Key event 309, AOP-Wiki

Level of organisation: Cellular
Cell type: oocyte
Component: process receptor-mediated endocytosis (GO:0006898), object vitellogenins (D014819), action decreased
Component: process oocyte growth (GO:0001555), action decreased
Component: process oocyte development (GO:0048599), action decreased
Upstream events: Reduction, Plasma vitellogenin concentrations
Downstream events: Reduction, Cumulative fecundity and spawning; Growth, reduction
Taxa (evidence): fathead minnow (moderate), Oryzias latipes (moderate), Actinopteri (low), Amphibia (low), Anthozoa (low), Arachnida (low), Asteroidea (moderate), Aves (moderate), Bivalvia (low), Branchiopoda (moderate), Cephalopoda (moderate), Chondrichthyes (low), Cladistia (moderate), Coelacanthiformes (moderate), Collembola (moderate), Crinoidea (moderate), Crocodylia (moderate), Dipnomorpha (moderate), Echinoidea (moderate), Enoplea (moderate), Enteropneusta (moderate), Gastropoda (moderate), Gordioida (moderate), Hexanauplia (moderate), Homoscleromorpha (moderate), Hydrozoa (moderate), Hyperoartia (moderate), Insecta (low), Lepidosauria (low), Leptocardii (moderate), Lingulata (moderate), Malacostraca (moderate), Mammalia (low), Merostomata (moderate), Myxini (moderate), Ostracoda (low), Pilidiophora (moderate), Polychaeta (moderate), Polyplacophora (moderate), Pycnogonida (moderate), Scyphozoa (moderate), Testudinata (moderate), Thecostraca (moderate), Uniplacotomia (low), Oviparous Actinopteri (moderate), Oviparous Amphibia (moderate), Oviparous Anthozoa (moderate), Oviparous Arachnida (moderate), Oviparous Bivalvia (moderate), Oviparous Chondrichthyes (moderate), Oviparous Insecta (moderate), Oviparous Lepidosauria (moderate), Ornithorhynchus anatinus (moderate), Tachyglossus aculeatus (moderate)
Life stages: Adult, reproductively mature (high)
Sex: Female (high)

Part of:
- Androgen receptor agonism leading to reproductive dysfunction (in repeat-spawning fish) (AOP 23, as key event)
- Aromatase inhibition leading to reproductive dysfunction (AOP 25, as key event)
- Estrogen receptor antagonism leading to reproductive dysfunction (AOP 30, as key event)
- Prolyl hydroxylase inhibition leading to reproductive dysfunction via increased HIF1 heterodimer formation (AOP 122, as key event)
- Unknown MIE leading to reproductive dysfunction via increased HIF-1alpha transcription (AOP 123, as key event)
- Embryonic Activation of the AHR leading to Reproductive failure, via epigenetic down-regulation of GnRHR (AOP 310, as key event)
- Androgen receptor agonism leading to reproduction dysfunction （in zebrafish） (AOP 496, as key event)
- Oxidative Stress in the Fish Ovary Leads to Reproductive Impairment via Reduced Vitellogenin Production (AOP 540, as key event)
- Aromatase inhibition leads to reproductive toxicity (including growth and developmental toxicity) in adult female zebrafish (AOP 549, as key event)

How it works:
Vitellogenin from the blood is selectively taken up by competent oocytes via receptor-mediated endocytosis. Although vitellogenin receptors mediate the uptake, opening of intercellular channels through the follicular layers to the oocyte surface as the oocyte reaches a “critical” size is thought to be a key trigger in allowing vitellogenin uptake (Tyler and Sumpter 1996). Once critical size is achieved, concentrations in the plasma and temperature are thought to impose the primary limits on uptake (Tyler and Sumpter 1996). Uptake of vitellogenin into oocytes causes considerable oocyte growth during vitellogenesis, accounting for up to 95% of the final egg size in many fish (Tyler and Sumpter 1996). Given the central role of vitellogenesis in oocyte maturation, vitellogenin accumulation is a prominent feature used in histological staging of oocytes (e.g., (Leino et al. 2005; Wolf et al. 2004).

How it is measured or detected:
Relative vitellogenin accumulation can be evaluated qualitatively using routine histological approaches (Leino et al. 2005; Wolf et al. 2004). Oocyte size can be evaluated qualitatively or quantitatively using routine histological and light microscopy and/or imaging approaches.

Taxonomic applicability:
Oviparous vertebrates and invertebrates. Although hormonal regulation of vitellogenin synthesis and mechanisms of vitellogenin transport from the site of synthesis to the ovary vary between vertebrates and invertebrates (Wahli 1988), in both vertebrates and invertebrates, vitellogenin is incorporated into oocytes and cleaved to form yolk proteins.
Sequence Alignment to Predict Across Species Susceptibility (SeqAPASS, Version 9, 06/13/2025) was utilized to generate “low” confidence lines of evidence for the following taxa using XP_039532290.1 accession: Actinopteri (289 species), Amphibia (29 species), Anthozoa (21 species), Arachnida (46 species), Asteroidea (2 species), Aves (431 species), Bivalvia (22 species), Branchiopoda (6 species), Cephalopoda (4 species), Chondrichthyes (17 species), Cladistia (2 species), Coelacanthiformes (2 species), Collembola (4 species), Crinoidea (1 species), Crocodylia (4 species), Dipnomorpha (1 species), Echinoidea (3 species), Enoplea (10 species), Enteropneusta (1 species), Gastropoda (21 species), Gordioida (1 species), Hexanauplia (3 species), Homoscleromorpha (2 species), Hydrozoa (3 species), Hyperoartia (4 species), Insecta (431 species), Lepidosauria (35 species), Leptocardii (3 species), Lingulata (1 species), Malacostraca (24 species), Mammalia (261 species), Merostomata (1 species), Myxini (1 species), Ostracoda (1 species), Pilidiophora (1 species), Polychaeta (5 species), Polyplacophora (1 species), Pycnogonida (1 species), Scyphozoa (1 species), Testudinata (17 species), Theocostraca (2 species), and Uniplacotomia (2 species). The full list of species in each taxa can be found here.
A decision tree was applied to this KE, evaluating the question of “is there evidence that the species utilizes receptor-mediated endocytosis for oocyte uptake of vitellogenin?”. As captured above, this KE is plausibly applicable to oviparous vertebrates and invertebrates, as well as ovoviviparous vertebrates and invertebrates. SeqAPASS analyses provided evidence that very low-density lipoprotein receptor (VLDLR) was conserved across 42 taxa, 40 of which included oviparous and/or ovoviviparous vertebrates and/or invertebrates. Thus, the biologically plausible tDOA includes the oviparous and ovoviviparous species within those 40 taxa, and the weight of evidence call was adjusted to “moderate” in the table above for those species/taxa: Actinopteri (268 species), Amphibia (28 species, Anthozoa (15 species), Arachnida (44 species), Asteroidea (2 species), Aves (431 species), Bivalvia (21 species), Branchiopoda (6 species), Cephalopoda (4 species), Chondrichthyes (16 species), Cladistia (2 species), Coelacanthiformes (2 species), Collembola (4 species), Crinoidea (1 species), Crocodylia (4 species), Dipnomorpha (1 species), Echinoidea (3 species), Enoplea (10 species), Enteropneusta (1 species), Gastropoda (21 species), Gordioida (1 species), Hexanauplia (3 species), Homoscleromorpha (2 species), Hydrozoa (3 species), Hyperoartia (4 species), Insecta (416 species), Lepidosauria (33 species), Leptocardii (3 species), Lingulata (1 species), Malacostraca (24 species), Mammalia (2 species), Merostomata (1 species), Myxini (1 species), Pilidiophora (1 species), Polychaeta (5 species), Polyplacophora (1 species), Pycnogonida (1 species), Scyphozoa (1 species), Testudinata (17 species), and Thecostraca (2 species). Individual species distinctions between oviparous and ovoviviparous can be found here. SeqAPASS data was added and weight of evidence calls were updated on 05/27/2026 by Marissa Brickley and Ryan Staub.

References:
- Leino R, Jensen K, Ankley G. 2005. Gonadal histology and characteristic histopathology associated with endocrine disruption in the adult fathead minnow. Environmental Toxicology and Pharmacology 19: 85-98.
- Tyler C, Sumpter J. 1996. Oocyte growth and development in teleosts. Reviews in Fish Biology and Fisheries 6: 287-318.
- Wolf JC, Dietrich DR, Friederich U, Caunter J, Brown AR. 2004. Qualitative and quantitative histomorphologic assessment of fathead minnow Pimephales promelas gonads as an endpoint for evaluating endocrine-active compounds: a pilot methodology study. Toxicol Pathol 32(5): 600-612.